Type: small molecule
Organism: Homo sapiens

Curated causal relations that act on it:
PAICS (Bifunctional phosphoribosylaminoimidazole carboxylase/phosphoribosylaminoimidazole succinocarboxamide synthetase) up-regulates the quantity of [this small molecule] by chemical modification.
  Evidence (PMID 33179964; Homo sapiens): The next two reactions (steps 6 and 7) involve carb oxylation of AIR to 4-carboxy-5-aminoimidazole ribonu cleotide (CAIR) and ligation of the carboxy group of CAIR with an amide group derived from Asp in an ATP dependent reaction forming 4-(N-succinylcarboxamide)- 5-aminoimidazole ribonucleotide (SAICAR). These reac tions are catalyzed by the bifunctional enzyme phosphoribosylaminoimidazole carboxylase/phosphori bosylaminoimidazole succinocarboxamide synthetase (PAICS).

5-amino-1-(5-phosphonato-D-ribosyl)imidazolium-4-carboxylate(2-) (small molecule) up-regulates the quantity of [this small molecule] as its precursor.
  Evidence (PMID 33179964; Homo sapiens): The next two reactions (steps 6 and 7) involve carb oxylation of AIR to 4-carboxy-5-aminoimidazole ribonu cleotide (CAIR) and ligation of the carboxy group of CAIR with an amide group derived from Asp in an ATP dependent reaction forming 4-(N-succinylcarboxamide)- 5-aminoimidazole ribonucleotide (SAICAR). These reac tions are catalyzed by the bifunctional enzyme phosphoribosylaminoimidazole carboxylase/phosphori bosylaminoimidazole succinocarboxamide synthetase (PAICS).

L-aspartate(1-) (small molecule) up-regulates the quantity of [this small molecule] as its precursor.
  Evidence (PMID 33179964; Homo sapiens): The next two reactions (steps 6 and 7) involve carb oxylation of AIR to 4-carboxy-5-aminoimidazole ribonu cleotide (CAIR) and ligation of the carboxy group of CAIR with an amide group derived from Asp in an ATP dependent reaction forming 4-(N-succinylcarboxamide)- 5-aminoimidazole ribonucleotide (SAICAR). These reac tions are catalyzed by the bifunctional enzyme phosphoribosylaminoimidazole carboxylase/phosphori bosylaminoimidazole succinocarboxamide synthetase (PAICS).

ADSL (Adenylosuccinate lyase) down-regulates the quantity of [this small molecule] by chemical modification.
  Evidence (PMID 22812634; Homo sapiens): ADSL carries out two non-sequential steps of de novo AMP synthesis, the conversion of succinylaminoimidazolecarboxamide ribonucleotide (SAICAR) and succinyladenosine monophosphate (SAMP) into aminoimidazolecarboxamide ribotide (AICAR) and adenosine monophosphate (AMP), respectively, with the concomitant release of fumarate in each case

Regulated entity: SAICAR(4-)
Identifier: CHEBI:58443